Complex: SKI-SMAD3-SMAD4 complex
Species: Homo sapiens
Database: CORUM
Description: The results suggest that Ski negatively regulates TGF-beta signaling by replacing CBP in R-Smad complexes.
Functions: regulation of DNA-templated transcription; transforming growth factor beta receptor signaling pathway; SMAD protein signal transduction
Cell line: in vitro
Purification: isothermal titration calorimetry; molecular sieving
Reference: PMID 17283070

Subunits (3):
- SKI (SKI proto-oncogene): Ski oncogene; 2 copies
- SMAD3 (SMAD family member 3): Mothers against decapentaplegic homolog 3; 2 copies
- SMAD4 (SMAD family member 4): Mothers against decapentaplegic homolog 4; 1 copies
